Intrinsic cancer cell pathways mediate the regulation of PD-L1 expression and MHC in EGFR-mutant NSCLC
Role of the dynamic tumor microenvironment in controversies regarding immune checkpoint inhibitors for the treatment of non-small cell lung cancer (NSCLC) with EGFR mutations. Anqi Lin, et al. Mol Cancer. 2019;18:139. PMC6745797, Fig. 2

Intrinsic cancer cell pathways mediate the regulation of PD-L1 expression and MHC in EGFR-mutant NSCLC. Activation of EGFR may lead to downregulation of MHC expression through the MEK/ERK signaling pathway. In addition, activation of EGFR may influence expression of IFN-γR, generating intracellular signals that induce expression of the CIITA gene. CIITA is recruited to the MHC promoter, activating transcription. The net result is attenuation of CIITA and MHC molecule expression. In response to EGFR-TKIs, expression of CIITA and MHC genes is derepressed. In addition, EGFR-TKIs enhance MHC expression by inhibiting ERK activation. CIITA: class II major histocompatibility complex transactivator; TME: tumor microenvironment; MEK/ERK: extracellular signal–regulated kinase (ERK) kinase MEK; IFN-γR: interferon γ receptor; MHC: major histocompatibility complex; EGFR-TKIs: epidermal growth factor receptor tyrosine kinase inhibitors; EGFR: epidermal growth factor receptor; IFN-γ: interferon-γ

Automatic matches of the figure's words to Homo sapiens gene names (unchecked): EGFR, GSK3B, CDC37, MTOR, CIITA, MYC
